Organism: Homo sapiens

Regulation collected from pathway and interaction resources:
E2F1 (Transcription factor E2F1) inhibits [this gene product] [ACSN, SPIKE; PMID 16158053, 18319725]
E2F4 (Transcription factor E2F4) inhibits [this gene product] [ACSN, SPIKE; PMID 16158053, 18319725]
Signalling regulators without a cited paper, each inhibits [this gene product]: HDAC1 [Wang]
E2F1 (Transcription factor E2F1) represses transcription of [this gene product] [DoRothEA-A, ExTRI, HTRI, HTRIdb, NTNU.Curated, TFactS, TRRUST, DoRothEA confidence A; PMID 16158053, 16638845, 16757345, 17230502]
E2F4 (Transcription factor E2F4) represses transcription of [this gene product] [DoRothEA-A, ExTRI, HTRI, HTRIdb, NTNU.Curated, TFactS, TRRUST, DoRothEA confidence A; PMID 16158053, 16638845, 16757345, 17230502]
E2F2 (Transcription factor E2F2) represses transcription of [this gene product] [ExTRI, NTNU.Curated; PMID 16638845]
E2F5 (Transcription factor E2F5) represses transcription of [this gene product] [ExTRI, NTNU.Curated; PMID 16638845]
HDAC9 (Histone deacetylase 9) represses transcription of [this gene product] [TRRUST; PMID 16158053]
STAT3 (Signal transducer and activator of transcription 3) induces transcription of [this gene product] [ExTRI, NTNU.Curated, TRRUST, DoRothEA confidence D; PMID 23604529]
TRIM28 (Transcription intermediary factor 1-beta) regulates transcription of [this gene product] [PAZAR; PMID 17542650]
hsa-miR-221 targets the mRNA of [this gene product] [miRTarBase, ncRDeathDB; PMID 21071579, 23801152]
hsa-miR-221* targets the mRNA of [this gene product] [ncRDeathDB; PMID 21071579, 23801152]
hsa-miR-222-3p targets the mRNA of [this gene product] [miRTarBase, ncRDeathDB; PMID 21071579]
hsa-miR-222-5p targets the mRNA of [this gene product] [ncRDeathDB; PMID 21071579]

Intercellular roles and location: intracellular, plasma membrane

Target: DIRAS3
Identifier: O95661
Protein name: GTP-binding protein Di-Ras3